Alagebrium chloride (USAN)
KEGG drug D03206

Properties:
* Formula: C13H14NOS. Cl
* Exact mass: 267.0485
* Mol weight: 267.77

Efficacy:
* Advanced glycosylation endproduct (AGE) crosslink inhibitor

Comment:
* Prevention and treatment of cardiovascular complications of aging, diabetes, and end stage renal disease, Diabetic multisymptom pathology (other than cardiovascular) including retinopathy, neuphropathy, neuropathy, and ulcers

Cross-references:
* CAS: 341028-37-3
* PubChem: 17397360
* LigandBox: D03206
